# FapR regulon

Organism: Staphylococcus saprophyticus subsp. saprophyticus ATCC 15305
Source: RegPrecise 3
Regulator type: Transcription factor
Regulation mode: repressor
Size: 9 genes in 4 operons
Method: comparative genomics reconstruction; positions are relative to the first gene's start codon

Regulated operons:
Operon fabH-fabF
  Site: ATTAATACCTGGTATTAAA at -44 (score 6.3)
  fabH (SSP1798): 3-oxoacyl-[acyl-carrier-protein] synthase III
  fabF (SSP1797): 3-oxoacyl-[acyl-carrier-protein] synthase II
Operon scoA-scoB
  Site: ATTAGTACTAGGTATTAAA at -46 (score 6.1)
  scoA (SSP2200): succinyl-CoA:3-ketoacid-coenzyme A transferase subunit A
  scoB (SSP2199): succinyl-CoA:3-ketoacid-coenzyme A transferase subunit B
Operon perR
  Site: ATTAATATTAAGTAATAAT at -48 (score 5.4)
  perR (SSP0932): peroxide-responsive repressor PerR
Operon fapR-plsX-fabD-fabG
  Site: TTTAAGACTTGGTACTAAA at -39 (score 6)
  fapR (SSP1541): transcriptional regulator of fatty acid biosynthesis
  plsX (SSP1540): fatty acid phospholipid synthesis protein PlsX
  fabD (SSP1539): malonyl CoA-acyl carrier protein transacylase
  fabG (SSP1538): 3-oxoacyl-(acyl-carrier protein) reductase

Biological process: Fatty acid biosynthesis
Effector: Malonyl-CoA; Malonyl-ACP
Regulator family: FapR
Regulator locus tag: SSP1541
Regulog: FapR - Staphylococcaceae
